Relations of Homo sapiens PRDX1 in PhosphoSitePlus, through Pathway Commons

PRDX1 has its phosphorylation controlled by CDK1 [PMID 11986303, 16376335, 23386615, 25159151, 26150388]; LCK [PMID 15592455, 20007894, 20178744, 21609022, 22461510]; PBK [PMID 20647304, 22673903, 23186163, 23312004, 24275569, 24719451 and 3 more]; STK4 [PMID 11986303, 16376335, 17287340, 21712546, 21983960, 23386615 and 3 more].